Type: complex
Organism: Homo sapiens

Targets:
[this complex] up-regulates Chromosome_segregation (phenotype) (indirect). PMID 37292983

Regulator: CPC
Identifier: SIGNOR-C554
Members: BIRC5, CDCA8, AURKB, INCENP